Pathway figure: Novel Butein Derivatives Repress DDX3 Expression by Inhibiting PI3K/AKT Signaling Pathway in MCF-7 and MDA-MB-231 Cell Lines
Paper: Novel Butein Derivatives Repress DDX3 Expression by Inhibiting PI3K/AKT Signaling Pathway in MCF-7 and MDA-MB-231 Cell Lines. Shailima Rampogu, et al. Front Oncol. 2021;11:712824. PMC8416463, S1

Caption: Synthesis of chalcones.
